Network: Lysosomal Ca2+ release
KEGG network element N01644, Homo sapiens
Type: Reference

[Definition]
PI(3.5)P2 -> MCOLN1 -> Ca2+(cyto) -> CALM == CN -> TFEB

[Steps]
1. PI(3.5)P2 (1-Phosphatidyl-1D-myo-inositol 3, 5-bisphosphate) activates MCOLN1.
2. MCOLN1 leads to Ca2+(cyto) (Calcium cation).
3. Ca2+(cyto) activates CALM (CALM1, CALM2, CALM3).
4. CALM forms a complex with CN ((PPP3CA, PPP3CB, PPP3CC)+(PPP3R1, PPP3R2)).
5. CN activates TFEB.

[Metabolites]
1-Phosphatidyl-1D-myo-inositol 3,5-bisphosphate (C11556)
Calcium cation (C00076)

[Genes]
MCOLN1; mucolipin TRP cation channel 1 (GeneID 57192)
CALM1; calmodulin 1 (GeneID 801)
CALM2; calmodulin 2 (GeneID 805)
CALM3; calmodulin 3 (GeneID 808)
PPP3CA; protein phosphatase 3 catalytic subunit alpha (GeneID 5530)
PPP3CB; protein phosphatase 3 catalytic subunit beta (GeneID 5532)
PPP3CC; protein phosphatase 3 catalytic subunit gamma (GeneID 5533)
PPP3R1; protein phosphatase 3 regulatory subunit B, alpha (GeneID 5534)
PPP3R2; protein phosphatase 3 regulatory subunit B, beta (GeneID 5535)
TFEB; transcription factor EB (GeneID 7942)

[Network maps]
Calcium signaling (nt06528)

[Pathways]
Calcium signaling pathway (hsa04020)

[References]
Kania E et al. IP(3) Receptor-Mediated Calcium Signaling and Its Role in Autophagy in Cancer. Front Oncol 7:140 (2017) doi:10.3389/fonc.2017.00140
Ureshino RP et al. The Interplay between Ca(2+) Signaling Pathways and Neurodegeneration. Int J Mol Sci 20:E6004 (2019) doi:10.3390/ijms20236004
